Organism: Homo sapiens
Source: DisGeNet, disease

Members (99):
ABAT, ABCC2, ACAT1, ACHE, ADORA2A, ADRA1B, AGT, ALAD, ALPL, APEX1, APOE, ATP7A, BCHE, BDNF, CAT, CCK, CDKL5, CHAT, CHRM1, CHRNA3, CHRNA4, CHRNA5, CHRNA7, CHRNB4, CLU, CNNM2, CNR1, CRH, CYP11A1, DRD1, DRD2, DRD3, FAAH, FGF2, FOS, FOXG1, GABRA5, GAD2, GAMT, GHRL, GNB3, GRIK1, HCN1, HTR1A, HTR1B, IDH2, IFNB1, IL1B, IL6, IMPA1
INS, KCNA2, KCNJ11, KCNQ2, LEP, LETM1, MECP2, MIB1, MPDZ, MT3, NGF, NGFR, NOS1, NOS2, NPY, NRP2, OPRK1, OPRM1, OXT, PAM, PDYN, PIGM, PLPPR1, PNKP, POLG, POMC, PRKCD, PTGS2, PVALB, RBFOX1, REST, SIGMAR1, SLC12A5, SLC17A7, SLC1A1, SLC2A1, SLC30A1, SLC6A1, SLC6A2, SLC8A1, SLC8A3, SOD2, SST, SSTR2, SYN2, TCF4, TRH, TSC1, TSC2

Category: Absence Seizures